Glycerophospholipid Metabolism in Escherichia coli HS (part 1 of 2)
Subsystem of iEcHS_1320, a genome-scale metabolic model of Escherichia coli HS. It holds 239 reactions and 23 genes.

1. Acyl-(acyl carrier protein):phosphate acyltransferase (C12:0) (ACPPAT120)
   Dodecanoyl-ACP (n-C12:0ACP) + H+ + Phosphate → Acyl carrier protein + Dodecanoly-phosphate (n-C12:0)  (cytosol)
   Genes: acpP and plsX
   MetaNetX MNXR95395

2. Acyl-phosphate:glycerol-3-phosphate acyltransferase (C12:0) (APG3PAT120)
   Dodecanoly-phosphate (n-C12:0) + Glycerol 3-phosphate → 1-dodecanoyl-sn-glycerol 3-phosphate + H+ + Phosphate  (cytosol)
   Genes: EcHS_A3237
   MetaNetX MNXR95869

3. 1-tetradecanoyl-sn-glycerol 3-phosphate O-acyltransferase (n-C12:0) (AGPAT120), EC 2.3.1.51
   1-dodecanoyl-sn-glycerol 3-phosphate + Dodecanoyl-ACP (n-C12:0ACP) → Acyl carrier protein + 1,2-didodecanoyl-sn-glycerol 3-phosphate  (cytosol)
   Genes: plsC
   MetaNetX MNXR95558

4. CDP-diacylglycerol synthetase (n-C12:0) (DASYN120), EC 2.7.7.41
   CTP + H+ + 1,2-didodecanoyl-sn-glycerol 3-phosphate → CDP-1,2-didodecanoylglycerol + Diphosphate  (cytosol)
   Genes: cdsA1
   MetaNetX MNXR97154

5. CDP-Diacylglycerol pyrophostatase (n-C12:0) (CDAPPA120), EC 3.6.1.26
   CDP-1,2-didodecanoylglycerol + H2O → CMP + 2 H+ + 1,2-didodecanoyl-sn-glycerol 3-phosphate  (cytosol)
   Genes: cdh
   MetaNetX MNXR96500

6. Phosphatidate phosphatase (n-C12:0) (PAPA120)
   H2O + 1,2-didodecanoyl-sn-glycerol 3-phosphate → 1,2-Diacyl-sn-glycerol (didodecanoyl, n-C12:0) + Phosphate  (cytosol)
   Genes: pgpB
   MetaNetX MNXR102347

7. Diacylglycerol kinase (n-C12:0) (DAGK120)
   1,2-Diacyl-sn-glycerol (didodecanoyl, n-C12:0) + ATP → ADP + H+ + 1,2-didodecanoyl-sn-glycerol 3-phosphate  (cytosol)
   Genes: dgkA
   MetaNetX MNXR97091

8. Phosphatidylglycerol synthase (n-C12:0) (PGSA120), EC 2.7.8.5
   CDP-1,2-didodecanoylglycerol + Glycerol 3-phosphate → CMP + H+ + Phosphatidylglycerophosphate (didodecanoyl, n-C12:0)  (cytosol)
   Genes: pgsA
   MetaNetX MNXR102589

9. Phosphatidylglycerol phosphate phosphatase (n-C14:0) (PGPP120), EC 3.1.3.27
   H2O + Phosphatidylglycerophosphate (didodecanoyl, n-C12:0) → Phosphatidylglycerol (didodecanoyl, n-C12:0) + Phosphate  (cytosol)
   Genes: pgpB or pgpA
   MetaNetX MNXR102560

10. Lysophospholipase L2 (acyltransferase, 2-acyl-glycerophosphoethanolamine, n-C12:0) (LPLIPAL2ATE120)
   2-Acyl-sn-glycero-3-phosphoethanolamine (n-C12:0) + Phosphatidylglycerol (didodecanoyl, n-C12:0) → Acyl phosphatidylglycerol (n-C12:0) + Sn-Glycero-3-phosphoethanolamine  (cytosol)
   Genes: pldB
   MetaNetX MNXR101169

11. Glycerophosphodiester phosphodiesterase (Glycerophosphoethanolamine) (GPDDA2), EC 3.1.4.46, 3.1.4.2
   Sn-Glycero-3-phosphoethanolamine + H2O → Ethanolamine + Glycerol 3-phosphate + H+  (cytosol)
   Genes: EcHS_A3646
   Rhea 29320, 29322; KEGG R01470; MetaNetX MNXR100411

12. Acyl-phosphate:glycerol-3-phosphate acyltransferase (C14:0) (APG3PAT140)
   Glycerol 3-phosphate + Tetradecanoyl-phosphate (n-C14:0) → 1-tetradecanoyl-sn-glycerol 3-phosphate + H+ + Phosphate  (cytosol)
   Genes: EcHS_A3237
   MetaNetX MNXR95870

13. 1-tetradecanoyl-sn-glycerol 3-phosphate O-acyltransferase (n-C14:0) (AGPAT140), EC 2.3.1.51
   1-tetradecanoyl-sn-glycerol 3-phosphate + Myristoyl-ACP (n-C14:0ACP) → Acyl carrier protein + 1,2-ditetradecanoyl-sn-glycerol 3-phosphate  (cytosol)
   Genes: plsC
   MetaNetX MNXR95559

14. CDP-diacylglycerol synthetase (n-C14:0) (DASYN140), EC 2.7.7.41
   CTP + H+ + 1,2-ditetradecanoyl-sn-glycerol 3-phosphate → CDP-1,2-ditetradecanoylglycerol + Diphosphate  (cytosol)
   Genes: cdsA1
   MetaNetX MNXR97155

15. CDP-Diacylglycerol pyrophostatase (n-C14:0) (CDAPPA140), EC 3.6.1.26
   CDP-1,2-ditetradecanoylglycerol + H2O → CMP + 2 H+ + 1,2-ditetradecanoyl-sn-glycerol 3-phosphate  (cytosol)
   Genes: cdh
   MetaNetX MNXR96501

16. Phosphatidate phosphatase (n-C14:0) (PAPA140)
   H2O + 1,2-ditetradecanoyl-sn-glycerol 3-phosphate → 1,2-Diacyl-sn-glycerol (ditetradecanoyl, n-C14:0) + Phosphate  (cytosol)
   Genes: pgpB
   MetaNetX MNXR102348

17. Diacylglycerol kinase (n-C14:0) (DAGK140)
   1,2-Diacyl-sn-glycerol (ditetradecanoyl, n-C14:0) + ATP → ADP + H+ + 1,2-ditetradecanoyl-sn-glycerol 3-phosphate  (cytosol)
   Genes: dgkA
   MetaNetX MNXR97092

18. Phosphatidylglycerol synthase (n-C14:0) (PGSA140)
   CDP-1,2-ditetradecanoylglycerol + Glycerol 3-phosphate → CMP + H+ + Phosphatidylglycerophosphate (ditetradecanoyl, n-C14:0)  (cytosol)
   Genes: pgsA
   MetaNetX MNXR102590

19. Phosphatidylglycerol phosphate phosphatase (n-C14:0) (PGPP140)
   H2O + Phosphatidylglycerophosphate (ditetradecanoyl, n-C14:0) → Phosphatidylglycerol (ditetradecanoyl, n-C14:0) + Phosphate  (cytosol)
   Genes: pgpB or pgpA
   MetaNetX MNXR102561

20. Lysophospholipase L2 (acyltransferase, 2-acyl-glycerophosphoethanolamine, n-C14:0) (LPLIPAL2ATE140)
   2-Acyl-sn-glycero-3-phosphoethanolamine (n-C14:0) + Phosphatidylglycerol (ditetradecanoyl, n-C14:0) → Acyl phosphatidylglycerol (n-C14:0) + Sn-Glycero-3-phosphoethanolamine  (cytosol)
   Genes: pldB
   MetaNetX MNXR101170

21. Lysophospholipase L2 (acyltransferase, 2-acyl-glycerophosphoglycerol, n-C14:0) (LPLIPAL2ATG140)
   2-Acyl-sn-glycero-3-phosphoglycerol (n-C14:0) + Phosphatidylglycerol (ditetradecanoyl, n-C14:0) → Acyl phosphatidylglycerol (n-C14:0) + Glycerophosphoglycerol  (cytosol)
   Genes: pldB
   MetaNetX MNXR101177

22. Glycerophosphodiester phosphodiesterase (Glycerophosphoglycerol) (GPDDA4), EC 3.1.4.46
   Glycerophosphoglycerol + H2O → Glycerol 3-phosphate + Glycerol + H+  (cytosol)
   Genes: EcHS_A3646
   MetaNetX MNXR100413

23. Acyl-phosphate:glycerol-3-phosphate acyltransferase (C14:1) (APG3PAT141)
   Glycerol 3-phosphate + Tetradecanoyl-phosphate (n-C14:1) → 1-tetradec-7-enoyl-sn-glycerol 3-phosphate + H+ + Phosphate  (cytosol)
   Genes: EcHS_A3237
   MetaNetX MNXR95871

24. 1-tetradec-7-enoyl-sn-glycerol 3-phosphate O-acyltransferase (n-C14:1) (AGPAT141), EC 2.3.1.51
   1-tetradec-7-enoyl-sn-glycerol 3-phosphate + Cis-tetradec-7-enoyl-[acyl-carrier protein] (n-C14:1) → Acyl carrier protein + 1,2-ditetradec-7-enoyl-sn-glycerol 3-phosphate  (cytosol)
   Genes: plsC
   MetaNetX MNXR95560

25. CDP-diacylglycerol synthetase (n-C14:1) (DASYN141), EC 2.7.7.41
   CTP + H+ + 1,2-ditetradec-7-enoyl-sn-glycerol 3-phosphate → CDP-1,2-ditetradec-7-enoylglycerol + Diphosphate  (cytosol)
   Genes: cdsA1
   MetaNetX MNXR97156

26. CDP-Diacylglycerol pyrophostatase (n-C14:1) (CDAPPA141), EC 3.6.1.26
   CDP-1,2-ditetradec-7-enoylglycerol + H2O → CMP + 2 H+ + 1,2-ditetradec-7-enoyl-sn-glycerol 3-phosphate  (cytosol)
   Genes: cdh
   MetaNetX MNXR96502

27. Phosphatidate phosphatase (n-C14:1) (PAPA141)
   H2O + 1,2-ditetradec-7-enoyl-sn-glycerol 3-phosphate → 1,2-Diacyl-sn-glycerol (ditetradec-7-enoyl, n-C14:1) + Phosphate  (cytosol)
   Genes: pgpB
   MetaNetX MNXR102349

28. Diacylglycerol kinase (n-C14:1) (DAGK141)
   1,2-Diacyl-sn-glycerol (ditetradec-7-enoyl, n-C14:1) + ATP → ADP + H+ + 1,2-ditetradec-7-enoyl-sn-glycerol 3-phosphate  (cytosol)
   Genes: dgkA
   MetaNetX MNXR97093

29. Phosphatidylglycerol synthase (n-C14:1) (PGSA141)
   CDP-1,2-ditetradec-7-enoylglycerol + Glycerol 3-phosphate → CMP + H+ + Phosphatidylglycerophosphate (ditetradec-7-enoyl, n-C14:1)  (cytosol)
   Genes: pgsA
   MetaNetX MNXR102591

30. Phosphatidylglycerol phosphate phosphatase (n-C14:1) (PGPP141)
   H2O + Phosphatidylglycerophosphate (ditetradec-7-enoyl, n-C14:1) → Phosphatidylglycerol (ditetradec-7-enoyl, n-C14:1) + Phosphate  (cytosol)
   Genes: pgpB or pgpA
   MetaNetX MNXR102562

31. Lysophospholipase L2 (acyltransferase, 2-acyl-glycerophosphoethanolamine, n-C14:1) (LPLIPAL2ATE141)
   2-Acyl-sn-glycero-3-phosphoethanolamine (n-C14:1) + Phosphatidylglycerol (ditetradec-7-enoyl, n-C14:1) → Acyl phosphatidylglycerol (n-C14:1) + Sn-Glycero-3-phosphoethanolamine  (cytosol)
   Genes: pldB
   MetaNetX MNXR101171

32. Lysophospholipase L2 (acyltransferase, 2-acyl-glycerophosphoglycerol, n-C14:1) (LPLIPAL2ATG141)
   2-Acyl-sn-glycero-3-phosphoglycerol (n-C14:1) + Phosphatidylglycerol (ditetradec-7-enoyl, n-C14:1) → Acyl phosphatidylglycerol (n-C14:1) + Glycerophosphoglycerol  (cytosol)
   Genes: pldB
   MetaNetX MNXR101178

33. Phosphatidylserine syntase (n-C14:1) (PSSA141)
   CDP-1,2-ditetradec-7-enoylglycerol + L-Serine → CMP + H+ + Phosphatidylserine (ditetradec-7-enoyl, n-C14:1)  (cytosol)
   Genes: pssA
   MetaNetX MNXR103268

34. Phosphatidylserine decarboxylase (n-C14:1) (PSD141)
   H+ + Phosphatidylserine (ditetradec-7-enoyl, n-C14:1) → CO2 + Phosphatidylethanolamine (ditetradec-7-enoyl, n-C14:1)  (cytosol)
   Genes: psd
   MetaNetX MNXR103231

35. Acyl-phosphate:glycerol-3-phosphate acyltransferase (C16:0) (APG3PAT160)
   Glycerol 3-phosphate + Hexadecanoyl-phosphate (n-C16:0) → 1-hexadecanoyl-sn-glycerol 3-phosphate + H+ + Phosphate  (cytosol)
   Genes: EcHS_A3237
   MetaNetX MNXR95872

36. 1-hexadecanoyl-sn-glycerol 3-phosphate O-acyltransferase (n-C16:0) (AGPAT160), EC 2.3.1.51
   1-hexadecanoyl-sn-glycerol 3-phosphate + Palmitoyl-ACP (n-C16:0ACP) → Acyl carrier protein + 1,2-dihexadecanoyl-sn-glycerol 3-phosphate  (cytosol)
   Genes: plsC
   MetaNetX MNXR95561

37. CDP-diacylglycerol synthetase (n-C16:0) (DASYN160), EC 2.7.7.41
   CTP + H+ + 1,2-dihexadecanoyl-sn-glycerol 3-phosphate → CDP-1,2-dihexadecanoylglycerol + Diphosphate  (cytosol)
   Genes: cdsA1
   MetaNetX MNXR97157

38. CDP-Diacylglycerol pyrophostatase (n-C16:0) (CDAPPA160), EC 3.6.1.26
   CDP-1,2-dihexadecanoylglycerol + H2O → CMP + 2 H+ + 1,2-dihexadecanoyl-sn-glycerol 3-phosphate  (cytosol)
   Genes: cdh
   MetaNetX MNXR96503

39. Phosphatidate phosphatase (n-C16:0) (PAPA160), EC 3.1.3.4
   H2O + 1,2-dihexadecanoyl-sn-glycerol 3-phosphate → 1,2-Diacyl-sn-glycerol (dihexadecanoyl, n-C16:0) + Phosphate  (cytosol)
   Genes: pgpB
   MetaNetX MNXR102350

40. Diacylglycerol kinase (n-C16:0) (DAGK160), EC 2.7.1.107
   1,2-Diacyl-sn-glycerol (dihexadecanoyl, n-C16:0) + ATP → ADP + H+ + 1,2-dihexadecanoyl-sn-glycerol 3-phosphate  (cytosol)
   Genes: dgkA
   MetaNetX MNXR97094

41. Phosphatidylglycerol synthase (n-C16:0) (PGSA160), EC 2.7.8.5
   CDP-1,2-dihexadecanoylglycerol + Glycerol 3-phosphate → CMP + H+ + Phosphatidylglycerophosphate (dihexadecanoyl, n-C16:0)  (cytosol)
   Genes: pgsA
   MetaNetX MNXR102592

42. Phosphatidylglycerol phosphate phosphatase (n-C16:0) (PGPP160), EC 3.1.3.27
   H2O + Phosphatidylglycerophosphate (dihexadecanoyl, n-C16:0) → Phosphatidylglycerol (dihexadecanoyl, n-C16:0) + Phosphate  (cytosol)
   Genes: pgpA or pgpB
   MetaNetX MNXR102563

43. Lysophospholipase L2 (acyltransferase, 2-acyl-glycerophosphoethanolamine, n-C16:0) (LPLIPAL2ATE160)
   2-Acyl-sn-glycero-3-phosphoethanolamine (n-C16:0) + Phosphatidylglycerol (dihexadecanoyl, n-C16:0) → Acyl phosphatidylglycerol (n-C16:0) + Sn-Glycero-3-phosphoethanolamine  (cytosol)
   Genes: pldB
   MetaNetX MNXR101172

44. Lysophospholipase L2 (acyltransferase, 2-acyl-glycerophosphoglycerol, n-C16:0) (LPLIPAL2ATG160)
   2-Acyl-sn-glycero-3-phosphoglycerol (n-C16:0) + Phosphatidylglycerol (dihexadecanoyl, n-C16:0) → Acyl phosphatidylglycerol (n-C16:0) + Glycerophosphoglycerol  (cytosol)
   Genes: pldB
   MetaNetX MNXR101179

45. Phosphatidylserine syntase (n-C16:0) (PSSA160), EC 2.7.8.8
   CDP-1,2-dihexadecanoylglycerol + L-Serine → CMP + H+ + Phosphatidylserine (dihexadecanoyl, n-C16:0)  (cytosol)
   Genes: pssA
   MetaNetX MNXR103269

46. Phosphatidylserine decarboxylase (n-C16:0) (PSD160), EC 4.1.1.65
   H+ + Phosphatidylserine (dihexadecanoyl, n-C16:0) → CO2 + Phosphatidylethanolamine (dihexadecanoyl, n-C16:0)  (cytosol)
   Genes: psd
   MetaNetX MNXR103232

47. Acyl-phosphate:glycerol-3-phosphate acyltransferase (C16:1) (APG3PAT161)
   Glycerol 3-phosphate + Hexadecanoyl-phosphate (n-C16:1) → 1-hexadec-9-enoyl-sn-glycerol 3-phosphate + H+ + Phosphate  (cytosol)
   Genes: EcHS_A3237
   MetaNetX MNXR95873

48. 1-hexadec-7-enoyl-sn-glycerol 3-phosphate O-acyltransferase (n-C16:1) (AGPAT161), EC 2.3.1.51
   1-hexadec-9-enoyl-sn-glycerol 3-phosphate + Cis-hexadec-9-enoyl-[acyl-carrier protein] (n-C16:1) → Acyl carrier protein + 1,2-dihexadec-9-enoyl-sn-glycerol 3-phosphate  (cytosol)
   Genes: plsC
   MetaNetX MNXR95564

49. CDP-diacylglycerol synthetase (n-C16:1) (DASYN161), EC 2.7.7.41
   CTP + H+ + 1,2-dihexadec-9-enoyl-sn-glycerol 3-phosphate → CDP-1,2-dihexadec-9-enoylglycerol + Diphosphate  (cytosol)
   Genes: cdsA1
   MetaNetX MNXR97159

50. CDP-Diacylglycerol pyrophostatase (n-C16:1) (CDAPPA161), EC 3.6.1.26
   CDP-1,2-dihexadec-9-enoylglycerol + H2O → CMP + 2 H+ + 1,2-dihexadec-9-enoyl-sn-glycerol 3-phosphate  (cytosol)
   Genes: cdh
   MetaNetX MNXR96505

51. Phosphatidate phosphatase (n-C16:1) (PAPA161)
   H2O + 1,2-dihexadec-9-enoyl-sn-glycerol 3-phosphate → 1,2-Diacyl-sn-glycerol (dihexadec-9-enoyl, n-C16:1) + Phosphate  (cytosol)
   Genes: pgpB
   MetaNetX MNXR102353

52. Diacylglycerol kinase (n-C16:1) (DAGK161)
   1,2-Diacyl-sn-glycerol (dihexadec-9-enoyl, n-C16:1) + ATP → ADP + H+ + 1,2-dihexadec-9-enoyl-sn-glycerol 3-phosphate  (cytosol)
   Genes: dgkA
   MetaNetX MNXR97097

53. Phosphatidylglycerol synthase (n-C16:1) (PGSA161), EC 2.7.8.5
   CDP-1,2-dihexadec-9-enoylglycerol + Glycerol 3-phosphate → CMP + H+ + Phosphatidylglycerophosphate (dihexadec-9-enoyl, n-C16:1)  (cytosol)
   Genes: pgsA
   MetaNetX MNXR102594

54. Phosphatidylglycerol phosphate phosphatase (n-C16:1) (PGPP161), EC 3.1.3.27
   H2O + Phosphatidylglycerophosphate (dihexadec-9-enoyl, n-C16:1) → Phosphatidylglycerol (dihexadec-9-enoyl, n-C16:1) + Phosphate  (cytosol)
   Genes: pgpB or pgpA
   MetaNetX MNXR102565

55. Cyclopropane fatty acid synthase (Phosphatidylglycerol, n-C16:0) (CFAS160G), EC 2.1.1.79
   2 S-Adenosyl-L-methionine + Phosphatidylglycerol (dihexadec-9-enoyl, n-C16:1) → 2 S-Adenosyl-L-homocysteine + Cyclopropane phosphatidylglycerol (dihexadec-9,10-cyclo-anoyl, n-C16:0 cyclo) + 2 H+  (cytosol)
   Genes: cfa
   MetaNetX MNXR96653

56. Lysophospholipase L2 (acyltransferase, 2-acyl-glycerophosphoethanolamine, n-C16:1) (LPLIPAL2ATE161)
   2-Acyl-sn-glycero-3-phosphoethanolamine (n-C16:1) + Phosphatidylglycerol (dihexadec-9-enoyl, n-C16:1) → Acyl phosphatidylglycerol (n-C16:1) + Sn-Glycero-3-phosphoethanolamine  (cytosol)
   Genes: pldB
   MetaNetX MNXR101173

57. Lysophospholipase L2 (acyltransferase, 2-acyl-glycerophosphoglycerol, n-C16:1) (LPLIPAL2ATG161)
   2-Acyl-sn-glycero-3-phosphoglycerol (n-C16:1) + Phosphatidylglycerol (dihexadec-9-enoyl, n-C16:1) → Acyl phosphatidylglycerol (n-C16:1) + Glycerophosphoglycerol  (cytosol)
   Genes: pldB
   MetaNetX MNXR101180

58. Phosphatidylserine syntase (n-C16:1) (PSSA161), EC 2.7.8.8
   CDP-1,2-dihexadec-9-enoylglycerol + L-Serine → CMP + H+ + Phosphatidylserine (dihexadec-9-enoyl, n-C16:1)  (cytosol)
   Genes: pssA
   MetaNetX MNXR103270

59. Phosphatidylserine decarboxylase (n-C16:1) (PSD161), EC 4.1.1.65
   H+ + Phosphatidylserine (dihexadec-9-enoyl, n-C16:1) → CO2 + Phosphatidylethanolamine (dihexadec-9enoyl, n-C16:1)  (cytosol)
   Genes: psd
   MetaNetX MNXR103233

60. Cyclopropane fatty acid synthase (Phosphatidylethanolamine, n-C16:0) (CFAS160E), EC 2.1.1.79
   2 S-Adenosyl-L-methionine + Phosphatidylethanolamine (dihexadec-9enoyl, n-C16:1) → 2 S-Adenosyl-L-homocysteine + Cyclopropane phosphatidylethanolamine (dihexadec-9,10-cyclo-anoyl, n-C16:0 cyclo) + 2 H+  (cytosol)
   Genes: cfa
   MetaNetX MNXR96652

61. Acyl-phosphate:glycerol-3-phosphate acyltransferase (C18:0) (APG3PAT180)
   Glycerol 3-phosphate + Octadecanoyl-phosphate (n-C18:0) → 1-octadecanoyl-sn-glycerol 3-phosphate + H+ + Phosphate  (cytosol)
   Genes: EcHS_A3237
   MetaNetX MNXR95874

62. 1-octadecanoyl-sn-glycerol 3-phosphate O-acyltransferase (n-C18:0) (AGPAT180), EC 2.3.1.51
   1-octadecanoyl-sn-glycerol 3-phosphate + Octadecanoyl-ACP (n-C18:0ACP) → Acyl carrier protein + 1,2-dioctadecanoyl-sn-glycerol 3-phosphate  (cytosol)
   Genes: plsC
   MetaNetX MNXR95565

63. CDP-diacylglycerol synthetase (n-C18:0) (DASYN180), EC 2.7.7.41
   CTP + H+ + 1,2-dioctadecanoyl-sn-glycerol 3-phosphate → CDP-1,2-dioctadecanoylglycerol + Diphosphate  (cytosol)
   Genes: cdsA1
   MetaNetX MNXR97160

64. CDP-Diacylglycerol pyrophostatase (n-C18:0) (CDAPPA180), EC 3.6.1.26
   CDP-1,2-dioctadecanoylglycerol + H2O → CMP + 2 H+ + 1,2-dioctadecanoyl-sn-glycerol 3-phosphate  (cytosol)
   Genes: cdh
   MetaNetX MNXR96506

65. Phosphatidate phosphatase (n-C18:0) (PAPA180)
   H2O + 1,2-dioctadecanoyl-sn-glycerol 3-phosphate → 1,2-Diacyl-sn-glycerol (dioctadecanoyl, n-C18:0) + Phosphate  (cytosol)
   Genes: pgpB
   MetaNetX MNXR102354

66. Diacylglycerol kinase (n-C18:0) (DAGK180)
   1,2-Diacyl-sn-glycerol (dioctadecanoyl, n-C18:0) + ATP → ADP + H+ + 1,2-dioctadecanoyl-sn-glycerol 3-phosphate  (cytosol)
   Genes: dgkA
   MetaNetX MNXR97098

67. Phosphatidylglycerol synthase (n-C18:0) (PGSA180), EC 2.7.8.5
   CDP-1,2-dioctadecanoylglycerol + Glycerol 3-phosphate → CMP + H+ + Phosphatidylglycerophosphate (dioctadecanoyl, n-C18:0)  (cytosol)
   Genes: pgsA
   MetaNetX MNXR102595

68. Phosphatidylglycerol phosphate phosphatase (n-C18:0) (PGPP180), EC 3.1.3.27
   H2O + Phosphatidylglycerophosphate (dioctadecanoyl, n-C18:0) → Phosphatidylglycerol (dioctadecanoyl, n-C18:0) + Phosphate  (cytosol)
   Genes: pgpA or pgpB
   MetaNetX MNXR102566

69. Lysophospholipase L2 (acyltransferase, 2-acyl-glycerophosphoethanolamine, n-C18:0) (LPLIPAL2ATE180)
   2-Acyl-sn-glycero-3-phosphoethanolamine (n-C18:0) + Phosphatidylglycerol (dioctadecanoyl, n-C18:0) → Acyl phosphatidylglycerol (n-C18:0) + Sn-Glycero-3-phosphoethanolamine  (cytosol)
   Genes: pldB
   MetaNetX MNXR101174

70. Lysophospholipase L2 (acyltransferase, 2-acyl-glycerophosphoglycerol, n-C18:0) (LPLIPAL2ATG180)
   2-Acyl-sn-glycero-3-phosphoglycerol (n-C18:0) + Phosphatidylglycerol (dioctadecanoyl, n-C18:0) → Acyl phosphatidylglycerol (n-C18:0) + Glycerophosphoglycerol  (cytosol)
   Genes: pldB
   MetaNetX MNXR101181

71. Phosphatidylserine syntase (n-C18:0) (PSSA180), EC 2.7.8.8
   CDP-1,2-dioctadecanoylglycerol + L-Serine → CMP + H+ + Phosphatidylserine (dioctadecanoyl, n-C18:0)  (cytosol)
   Genes: pssA
   MetaNetX MNXR103271

72. Phosphatidylserine decarboxylase (n-C18:0) (PSD180), EC 4.1.1.65
   H+ + Phosphatidylserine (dioctadecanoyl, n-C18:0) → CO2 + Phosphatidylethanolamine (dioctadecanoyl, n-C18:0)  (cytosol)
   Genes: psd
   MetaNetX MNXR103234

73. Acyl-phosphate:glycerol-3-phosphate acyltransferase (C18:1) (APG3PAT181)
   Glycerol 3-phosphate + Octadecanoyl-phosphate (n-C18:1) → 1-octadec-11-enoyl-sn-glycerol 3-phosphate + H+ + Phosphate  (cytosol)
   Genes: EcHS_A3237
   MetaNetX MNXR95875

74. 1-octadec-7-enoyl-sn-glycerol 3-phosphate O-acyltransferase (n-C18:1) (AGPAT181), EC 2.3.1.51
   1-octadec-11-enoyl-sn-glycerol 3-phosphate + Cis-octadec-11-enoyl-[acyl-carrier protein] (n-C18:1) → Acyl carrier protein + 1,2-dioctadec-11-enoyl-sn-glycerol 3-phosphate  (cytosol)
   Genes: plsC
   MetaNetX MNXR95567

75. CDP-diacylglycerol synthetase (n-C18:1) (DASYN181), EC 2.7.7.41
   CTP + H+ + 1,2-dioctadec-11-enoyl-sn-glycerol 3-phosphate → CDP-1,2-dioctadec-11-enoylglycerol + Diphosphate  (cytosol)
   Genes: cdsA1
   MetaNetX MNXR97161

76. CDP-Diacylglycerol pyrophostatase (n-C18:1) (CDAPPA181), EC 3.6.1.26
   CDP-1,2-dioctadec-11-enoylglycerol + H2O → CMP + 2 H+ + 1,2-dioctadec-11-enoyl-sn-glycerol 3-phosphate  (cytosol)
   Genes: cdh
   MetaNetX MNXR96507

77. Phosphatidate phosphatase (n-C18:1) (PAPA181)
   H2O + 1,2-dioctadec-11-enoyl-sn-glycerol 3-phosphate → 1,2-Diacyl-sn-glycerol (dioctadec-11-enoyl, n-C18:1) + Phosphate  (cytosol)
   Genes: pgpB
   MetaNetX MNXR102356

78. Diacylglycerol kinase (n-C18:1) (DAGK181)
   1,2-Diacyl-sn-glycerol (dioctadec-11-enoyl, n-C18:1) + ATP → ADP + H+ + 1,2-dioctadec-11-enoyl-sn-glycerol 3-phosphate  (cytosol)
   Genes: dgkA
   MetaNetX MNXR97100

79. Phosphatidylglycerol synthase (n-C18:1) (PGSA181), EC 2.7.8.5
   CDP-1,2-dioctadec-11-enoylglycerol + Glycerol 3-phosphate → CMP + H+ + Phosphatidylglycerophosphate (dioctadec-11-enoyl, n-C18:1)  (cytosol)
   Genes: pgsA
   MetaNetX MNXR102596

80. Phosphatidylglycerol phosphate phosphatase (n-C18:1) (PGPP181), EC 3.1.3.27
   H2O + Phosphatidylglycerophosphate (dioctadec-11-enoyl, n-C18:1) → Phosphatidylglycerol (dioctadec-11-enoyl, n-C18:1) + Phosphate  (cytosol)
   Genes: pgpB or pgpA
   MetaNetX MNXR102567

81. Cyclopropane fatty acid synthase (Phosphatidylglycerol, n-C18:0) (CFAS180G), EC 2.1.1.79
   2 S-Adenosyl-L-methionine + Phosphatidylglycerol (dioctadec-11-enoyl, n-C18:1) → 2 S-Adenosyl-L-homocysteine + Cyclopropane phosphatidylglycerol (dioctadec-11,12-cyclo-anoyl, n-C18:0 cyclo) + 2 H+  (cytosol)
   Genes: cfa
   MetaNetX MNXR96655

82. Lysophospholipase L2 (acyltransferase, 2-acyl-glycerophosphoethanolamine, n-C18:1) (LPLIPAL2ATE181)
   2-Acyl-sn-glycero-3-phosphoethanolamine (n-C18:1) + Phosphatidylglycerol (dioctadec-11-enoyl, n-C18:1) → Acyl phosphatidylglycerol (n-C18:1) + Sn-Glycero-3-phosphoethanolamine  (cytosol)
   Genes: pldB
   MetaNetX MNXR101175

83. Lysophospholipase L2 (acyltransferase, 2-acyl-glycerophosphoglycerol, n-C18:1) (LPLIPAL2ATG181)
   2-Acyl-sn-glycero-3-phosphoglycerol (n-C18:1) + Phosphatidylglycerol (dioctadec-11-enoyl, n-C18:1) → Acyl phosphatidylglycerol (n-C18:1) + Glycerophosphoglycerol  (cytosol)
   Genes: pldB
   MetaNetX MNXR101182

84. Phosphatidylserine syntase (n-C18:1) (PSSA181), EC 2.7.8.8
   CDP-1,2-dioctadec-11-enoylglycerol + L-Serine → CMP + H+ + Phosphatidylserine (dioctadec-11-enoyl, n-C18:1)  (cytosol)
   Genes: pssA
   MetaNetX MNXR103272

85. Phosphatidylserine decarboxylase (n-C18:1) (PSD181), EC 4.1.1.65
   H+ + Phosphatidylserine (dioctadec-11-enoyl, n-C18:1) → CO2 + Phosphatidylethanolamine (dioctadec-11-enoyl, n-C18:1)  (cytosol)
   Genes: psd
   MetaNetX MNXR103235

86. Cyclopropane fatty acid synthase (Phosphatidylethanolamine, n-C18:0) (CFAS180E), EC 2.1.1.79
   2 S-Adenosyl-L-methionine + Phosphatidylethanolamine (dioctadec-11-enoyl, n-C18:1) → 2 S-Adenosyl-L-homocysteine + Cyclopropane phosphatidylethanolamine (dioctadec-11,12-cyclo-anoyl, n-C18:0 cyclo) + 2 H+  (cytosol)
   Genes: cfa
   MetaNetX MNXR96654

87. Glycerol-3-phosphate acyltransferase (C12:0) (G3PAT120), EC 2.3.1.15
   Dodecanoyl-ACP (n-C12:0ACP) + Glycerol 3-phosphate → 1-dodecanoyl-sn-glycerol 3-phosphate + Acyl carrier protein  (cytosol)
   Genes: acpP and plsB
   MetaNetX MNXR99854

88. Glycerol-3-phosphate acyltransferase (C16:0) (G3PAT160), EC 2.3.1.15
   Glycerol 3-phosphate + Palmitoyl-ACP (n-C16:0ACP) → 1-hexadecanoyl-sn-glycerol 3-phosphate + Acyl carrier protein  (cytosol)
   Genes: acpP and plsB
   MetaNetX MNXR99857

89. Glycerol-3-phosphate acyltransferase (C14:0) (G3PAT140), EC 2.3.1.15
   Glycerol 3-phosphate + Myristoyl-ACP (n-C14:0ACP) → 1-tetradecanoyl-sn-glycerol 3-phosphate + Acyl carrier protein  (cytosol)
   Genes: acpP and plsB
   MetaNetX MNXR99855

90. Glycerol-3-phosphate acyltransferase (C14:1) (G3PAT141), EC 2.3.1.15
   Glycerol 3-phosphate + Cis-tetradec-7-enoyl-[acyl-carrier protein] (n-C14:1) → 1-tetradec-7-enoyl-sn-glycerol 3-phosphate + Acyl carrier protein  (cytosol)
   Genes: acpP and plsB
   MetaNetX MNXR99856

91. Glycerol-3-phosphate acyltransferase (C16:1) (G3PAT161), EC 2.3.1.15
   Glycerol 3-phosphate + Cis-hexadec-9-enoyl-[acyl-carrier protein] (n-C16:1) → 1-hexadec-9-enoyl-sn-glycerol 3-phosphate + Acyl carrier protein  (cytosol)
   Genes: acpP and plsB
   MetaNetX MNXR99859

92. Glycerol-3-phosphate acyltransferase (C18:0) (G3PAT180), EC 2.3.1.15
   Glycerol 3-phosphate + Octadecanoyl-ACP (n-C18:0ACP) → 1-octadecanoyl-sn-glycerol 3-phosphate + Acyl carrier protein  (cytosol)
   Genes: acpP and plsB
   MetaNetX MNXR99860

93. Glycerol-3-phosphate acyltransferase (C18:1) (G3PAT181), EC 2.3.1.15
   Glycerol 3-phosphate + Cis-octadec-11-enoyl-[acyl-carrier protein] (n-C18:1) → 1-octadec-11-enoyl-sn-glycerol 3-phosphate + Acyl carrier protein  (cytosol)
   Genes: acpP and plsB
   MetaNetX MNXR99862

94. Phosphatidylserine syntase (n-C14:0) (PSSA140)
   CDP-1,2-ditetradecanoylglycerol + L-Serine → CMP + H+ + Phosphatidylserine (ditetradecanoyl, n-C14:0)  (cytosol)
   Genes: pssA
   MetaNetX MNXR103267

95. Phosphatidylserine decarboxylase (n-C14:0) (PSD140)
   H+ + Phosphatidylserine (ditetradecanoyl, n-C14:0) → CO2 + Phosphatidylethanolamine (ditetradecanoyl, n-C14:0)  (cytosol)
   Genes: psd
   MetaNetX MNXR103230

96. Lysophospholipase L2 (acyltransferase, 2-acyl-glycerophosphoglycerol, n-C12:0) (LPLIPAL2ATG120)
   2-Acyl-sn-glycero-3-phosphoglycerol (n-C12:0) + Phosphatidylglycerol (didodecanoyl, n-C12:0) → Acyl phosphatidylglycerol (n-C12:0) + Glycerophosphoglycerol  (cytosol)
   Genes: pldB
   MetaNetX MNXR101176

97. Phosphatidylserine syntase (n-C12:0) (PSSA120), EC 2.7.8.8
   CDP-1,2-didodecanoylglycerol + L-Serine → CMP + H+ + Phosphatidylserine (didodecanoyl, n-C12:0)  (cytosol)
   Genes: pssA
   MetaNetX MNXR103266

98. Phosphatidylserine decarboxylase (n-C12:0) (PSD120), EC 4.1.1.65
   H+ + Phosphatidylserine (didodecanoyl, n-C12:0) → CO2 + Phosphatidylethanolamine (didodecanoyl, n-C12:0)  (cytosol)
   Genes: psd
   MetaNetX MNXR103229

99. Acyl-(acyl carrier protein):phosphate acyltransferase (C14:0) (ACPPAT140)
   H+ + Myristoyl-ACP (n-C14:0ACP) + Phosphate → Acyl carrier protein + Tetradecanoyl-phosphate (n-C14:0)  (cytosol)
   Genes: acpP and plsX
   MetaNetX MNXR95396

100. Acyl-(acyl carrier protein):phosphate acyltransferase (C14:1) (ACPPAT141)
   H+ + Phosphate + Cis-tetradec-7-enoyl-[acyl-carrier protein] (n-C14:1) → Acyl carrier protein + Tetradecanoyl-phosphate (n-C14:1)  (cytosol)
   Genes: acpP and plsX
   MetaNetX MNXR95397

101. Acyl-(acyl carrier protein):phosphate acyltransferase (C16:0) (ACPPAT160)
   H+ + Palmitoyl-ACP (n-C16:0ACP) + Phosphate → Acyl carrier protein + Hexadecanoyl-phosphate (n-C16:0)  (cytosol)
   Genes: acpP and plsX
   MetaNetX MNXR95398

102. Acyl-(acyl carrier protein):phosphate acyltransferase (C16:1) (ACPPAT161)
   H+ + Cis-hexadec-9-enoyl-[acyl-carrier protein] (n-C16:1) + Phosphate → Acyl carrier protein + Hexadecanoyl-phosphate (n-C16:1)  (cytosol)
   Genes: acpP and plsX
   MetaNetX MNXR95399

103. Acyl-(acyl carrier protein):phosphate acyltransferase (C18:0) (ACPPAT180)
   H+ + Octadecanoyl-ACP (n-C18:0ACP) + Phosphate → Acyl carrier protein + Octadecanoyl-phosphate (n-C18:0)  (cytosol)
   Genes: acpP and plsX
   MetaNetX MNXR95400

104. Acyl-(acyl carrier protein):phosphate acyltransferase (C18:1) (ACPPAT181)
   H+ + Cis-octadec-11-enoyl-[acyl-carrier protein] (n-C18:1) + Phosphate → Acyl carrier protein + Octadecanoyl-phosphate (n-C18:1)  (cytosol)
   Genes: acpP and plsX
   MetaNetX MNXR95401

105. Aldose reductase (acetol) (ALR4x)
   Acetol cytosol + H+ + Nicotinamide adenine dinucleotide - reduced → (R)-Propane-1,2-diol + Nicotinamide adenine dinucleotide  (cytosol)
   Genes: gldA
   MetaNetX MNXR95790

106. Glycerophosphodiester phosphodiesterase (Glycerophosphocholine) (GPDDA1), EC 3.1.4.46, 3.1.4.2
   Sn-Glycero-3-phosphocholine + H2O → Choline + Glycerol 3-phosphate + H+  (cytosol)
   Genes: EcHS_A3646
   Rhea 16061, 16063; KEGG R01030; MetaNetX MNXR100410

107. Glycerophosphodiester phosphodiesterase (Glycerophosphocholine) (GPDDA1pp), EC 3.1.4.46, 3.1.4.2
   Sn-Glycero-3-phosphocholine + H2O → Choline + Glycerol 3-phosphate + H+  (periplasm)
   Genes: glpQ
   Rhea 16061, 16063; KEGG R01030; MetaNetX MNXR100410

108. Glycerophosphodiester phosphodiesterase (Glycerophosphoserine) (GPDDA3), EC 3.1.4.46
   Glycerophosphoserine + H2O → Glycerol 3-phosphate + H+ + L-Serine  (cytosol)
   Genes: EcHS_A3646
   Rhea 29877, 29875; MetaNetX MNXR100412

109. Glycerophosphodiester phosphodiesterase (Glycerophosphoserine) (GPDDA3pp), EC 3.1.4.46
   Glycerophosphoserine + H2O → Glycerol 3-phosphate + H+ + L-Serine  (periplasm)
   Genes: glpQ
   Rhea 29877, 29875; MetaNetX MNXR100412

110. Glycerophosphodiester phosphodiesterase (Glycerophosphoinositol) (GPDDA5), EC 3.1.4.44
   Sn-Glycero-3-phospho-1-inositol + H2O → Glycerol 3-phosphate + H+ + Myo-Inositol  (cytosol)
   Genes: EcHS_A3646
   Rhea 16502, 16501; KEGG R01193; MetaNetX MNXR100414

111. Glycerophosphodiester phosphodiesterase (Glycerophosphoinositol) (GPDDA5pp), EC 3.1.4.44
   Sn-Glycero-3-phospho-1-inositol + H2O → Glycerol 3-phosphate + H+ + Myo-Inositol  (periplasm)
   Genes: glpQ
   Rhea 16502, 16501; KEGG R01193; MetaNetX MNXR100414

112. Lysophospholipase L2 (2-acylglycerophosphotidate, n-C12:0) (LPLIPAL2A120), EC 3.1.1.5
   2-dodecanoyl-sn-glycerol 3-phosphate + H2O → Dodecanoate (n-C12:0) + Glycerol 3-phosphate + 2 H+  (cytosol)
   Genes: pldB
   MetaNetX MNXR101162

113. 2-acyl-glycerophospho-ethanolamine acyltransferase (n-C12:0) (2AGPEAT120)
   2-Acyl-sn-glycero-3-phosphoethanolamine (n-C12:0) + ATP + Dodecanoate (n-C12:0) → AMP + Phosphatidylethanolamine (didodecanoyl, n-C12:0) + Diphosphate  (cytosol)
   Genes: aas
   MetaNetX MNXR94757

114. 2-acyl-glycerophospho-glycerol acyltransferase (n-C12:0) (2AGPGAT120)
   2-Acyl-sn-glycero-3-phosphoglycerol (n-C12:0) + ATP + Dodecanoate (n-C12:0) → AMP + Phosphatidylglycerol (didodecanoyl, n-C12:0) + Diphosphate  (cytosol)
   Genes: aas
   MetaNetX MNXR94771

115. Lysophospholipase L2 (2-acylglycerophosphotidate, n-C14:0) (LPLIPAL2A140), EC 3.1.1.5
   2-tetradecanoyl-sn-glycerol 3-phosphate + H2O → Glycerol 3-phosphate + 2 H+ + Tetradecanoate (n-C14:0)  (cytosol)
   Genes: pldB
   MetaNetX MNXR101163

116. 2-acyl-glycerophospho-ethanolamine acyltransferase (n-C14:0) (2AGPEAT140)
   2-Acyl-sn-glycero-3-phosphoethanolamine (n-C14:0) + ATP + Tetradecanoate (n-C14:0) → AMP + Phosphatidylethanolamine (ditetradecanoyl, n-C14:0) + Diphosphate  (cytosol)
   Genes: aas
   MetaNetX MNXR94758

117. 2-acyl-glycerophospho-glycerol acyltransferase (n-C14:0) (2AGPGAT140)
   2-Acyl-sn-glycero-3-phosphoglycerol (n-C14:0) + ATP + Tetradecanoate (n-C14:0) → AMP + Phosphatidylglycerol (ditetradecanoyl, n-C14:0) + Diphosphate  (cytosol)
   Genes: aas
   MetaNetX MNXR94772

118. Lysophospholipase L2 (2-acylglycerophosphotidate, n-C14:1) (LPLIPAL2A141), EC 3.1.1.5
   2-tetradec-7-enoyl-sn-glycerol 3-phosphate + H2O → Glycerol 3-phosphate + 2 H+ + Tetradecenoate (n-C14:1)  (cytosol)
   Genes: pldB
   MetaNetX MNXR101164

119. 2-acyl-glycerophospho-ethanolamine acyltransferase (n-C14:1) (2AGPEAT141)
   2-Acyl-sn-glycero-3-phosphoethanolamine (n-C14:1) + ATP + Tetradecenoate (n-C14:1) → AMP + Phosphatidylethanolamine (ditetradec-7-enoyl, n-C14:1) + Diphosphate  (cytosol)
   Genes: aas
   MetaNetX MNXR94759

120. 2-acyl-glycerophospho-glycerol acyltransferase (n-C14:1) (2AGPGAT141)
   2-Acyl-sn-glycero-3-phosphoglycerol (n-C14:1) + ATP + Tetradecenoate (n-C14:1) → AMP + Phosphatidylglycerol (ditetradec-7-enoyl, n-C14:1) + Diphosphate  (cytosol)
   Genes: aas
   MetaNetX MNXR94773

121. Lysophospholipase L2 (2-acylglycerophosphotidate, n-C16:0) (LPLIPAL2A160), EC 3.1.1.5
   2-hexadecanoyl-sn-glycerol 3-phosphate + H2O → Glycerol 3-phosphate + 2 H+ + Hexadecanoate (n-C16:0)  (cytosol)
   Genes: pldB
   MetaNetX MNXR101165